Reaction: 16 ATP + 8 H+ + 16 H2O + 8 Reduced ferredoxin + Nitrogen <-> 16 ADP + 16 Phosphate + 2 NH3 + 8 Oxidized ferredoxin + Hydrogen (SABIO-RK)